Text mining of the figure suggests these Homo sapiens genes: ROCK2, ARHGEF12, ROCK1, SRF, RHOD

Caption: A. Rho GTPases are activated by guanine nucleotide exchange factors (GEFs) and interact with downstream effector proteins to stimulate changes in the actin cytoskeleton. Stimulation of F-actin stress fibers depletes cellular G-actin and allows MKL to translocate into the nuclear and activate gene transcription with SRF. In order to identify inhibitors of this pathway we have utilized a selective SRE-luciferase reporter system which we can transfect into cells along with upstream activators Gα13 and LARG. This assay has shown to be independent of cell type and can be stimulated anywhere along the pathway. Interestingly we have found that ROCK inhibitors are only ∼50% efficacious at inhibiting MKL/SRF gene transcription likely due to parallel pathways leading to F-actin formation. B. Using this assay we have produced multiple inhibitors of the Rho/MKL/SRF pathway. CCG-1423 was identified from a screen of 2,000 compounds and multiple SAR developments have led to our current lead compound, CCG-203971.
Paper: The Role of HTS in Drug Discovery at the University of Michigan. Martha J. Larsen, et al. Comb Chem High Throughput Screen. ;17(3):210-230. PMC4166557, F12
Pathway figure: The Role of HTS in Drug Discovery at the University of Michigan
